2,5,7,8-tetramethyl-2R-(4R,8R,12-trimethyltridecyl)chroman-6-yloxy acetic acid
Gallus gallus, Comparative Toxicogenomics Database, MeSH C488288

Effects on cell and tissue processes:
- 2,5,7,8-tetramethyl-2R-(4R,8R,12-trimethyltridecyl)chroman-6-yloxy acetic acid results in decreased angiogenesis, in Embryonic Structures, Chorioallantoic Membrane (PMID 25447407)
